Organism: Escherichia coli K-12 MG1655
General function: Involved in FMN binding
Specific function: Low-potential electron donor to a number of redox enzymes (Potential)

## Reactions
Coenzyme A + 2 flavodoxin semi oxidized + Pyruvic acid <=> Acetyl-CoA + Carbon dioxide + 2 Flavodoxin reduced + Hydrogen ion
Cytidine triphosphate + 2 Flavodoxin reduced + 2 Hydrogen ion => dCTP + 2 flavodoxin semi oxidized + Water
Adenosine triphosphate + 2 Flavodoxin reduced + 2 Hydrogen ion => dATP + 2 flavodoxin semi oxidized + Water
2 Flavodoxin reduced + Guanosine triphosphate + 2 Hydrogen ion => dGTP + 2 flavodoxin semi oxidized + Water
2 Flavodoxin reduced + 2 Hydrogen ion + Uridine triphosphate => Deoxyuridine triphosphate + 2 flavodoxin semi oxidized + Water
2 flavodoxin semi oxidized + NADPH => 2 Flavodoxin reduced + Hydrogen ion + NADP
2-C-Methyl-D-erythritol-2,4-cyclodiphosphate + 2 Flavodoxin reduced + Hydrogen ion => 2 flavodoxin semi oxidized + 1-Hydroxy-2-methyl-2-butenyl 4-diphosphate + Water

## Metabolites
1-Hydroxy-2-methyl-2-butenyl 4-diphosphate; 2-C-Methyl-D-erythritol-2,4-cyclodiphosphate; Acetyl-CoA; Adenosine triphosphate; Carbon dioxide; Coenzyme A; Cytidine triphosphate; dATP; dCTP; Deoxyuridine triphosphate; dGTP; Guanosine triphosphate; Hydrogen ion; NADP; NADPH; Pyruvic acid; Uridine triphosphate; Water

## Gene Ontology
Function: binding; catalytic activity; electron carrier activity; FMN binding; nucleotide binding; oxidoreductase activity

## References
PMID 9278503, PMID 16738553

Protein: Flavodoxin-2 (fldB, b2895, UniProt P0ABY4)